ArgR regulon
Pseudomonas aeruginosa PAO1, CollecTF

Regulator gene: G3XCU2, transcriptional regulator ArgR

Activated targets (25):
- aruC (PA0895), acetylornithine aminotransferase: site CTGCGCCTTCCCGATGCTTTCTGTCGCATTTCCGAAAGCCGC at NC_002516.2:977756-977797, Beta-gal reporter assay, DNAse footprinting, EMSA, Multiple sequence alignment (MSA), S1 nuclease protection, PMID 9286981
Operon PA5173 to PA5170
  - arcC (PA5173), carbamate kinase: site TTCCTACTCAAAGTAATTAGATGACGCATTCCTGTAAGTCGC at NC_002516.2:5820786-5820827, DNAse footprinting, EMSA, Site directed mutagenesis, Visual sequence inspection, PMID 10198009
  - arcB (PA5172), ornithine carbamoyltransferase
  - arcA (PA5171), arginine deiminase
  - arcD (PA5170), arginine/ornithine antiporter
Operon PA0888 to PA0893
  - aotJ (PA0888), arginine/ornithine ABC transporter substrate-binding protein AotJ: site CTTCGGTGCTTTTATAATTAGTTGTCGCATTGAAGAAATAACC at NC_002516.2:971963-972005, Beta-gal reporter assay, EMSA, Multiple sequence alignment (MSA), PMID 9791103
  - aotQ (PA0889), arginine/ornithine ABC transporter permease AotQ
  - aotM (PA0890), arginine/ornithine ABC transporter permease AotM
  - PA0891, hypothetical protein
  - aotP (PA0892), arginine/ornithine ABC transporter ATP-binding protein AotP
  - argR (PA0893), transcriptional regulator ArgR
Operon PA1818 to PA1819
  - ldcA (PA1818), lysine-specific pyridoxal 5'-phosphate-dependent carboxylase LdcA: site CGGCTTGCCCTTGTAAGAAAAGGTCGCGGCAACACAAGTCGG at NC_002516.2:1974699-1974740, Beta-gal reporter assay, DNA-array expression analysis, Multiple sequence alignment (MSA), PMID 15175299
  - PA1819, amino acid permease
- braZ (PA1971), branched-chain amino acid transport system 3 carrier protein: site TGTCCTTTTGTTGAAAAACGACGTCGCAATCAGAACAGTCCG at NC_002516.2:2153249-2153290, Beta-gal reporter assay, DNA-array expression analysis, EMSA, Multiple sequence alignment (MSA), PMID 15175299
- PA2042, serine/threonine transporter SstT: site TGTCGTCGCAGGCGCATTGCCAGCCGGGAGGCCGGAAATCCC at NC_002516.2:2233779-2233820, Beta-gal reporter assay, DNA-array expression analysis, EMSA, Multiple sequence alignment (MSA), PMID 15175299
- PA3934, hypothetical protein: site GGTCGCCTCTGCGACATTCGCTGTCGTGTCCCGGCGTGCCGC at NC_002516.2:4413076-4413117, DNA-array expression analysis, EMSA, Multiple sequence alignment (MSA), PMID 15175299
Operon PA5152 to PA5155
  - PA5152, ABC transporter ATP-binding protein: site TGTCGCATCGCTGCAGTGCGCTGTCGCGTAGGAACAAAACTG at NC_002516.2:5800369-5800410, Beta-gal reporter assay, DNA-array expression analysis, EMSA, Multiple sequence alignment (MSA), PMID 15175299
  - PA5153, amino acid ABC transporter substrate-binding protein
  - PA5154, ABC transporter permease
  - PA5155, amino acid ABC transporter permease
- oprD (PA0958), porin D: site CGCACCTACGCAGATGCGACATGCGTCATGCAATTTTGCGACA at NC_002516.2:1045459-1045501, Consensus search, DNAse footprinting, EMSA, Multiple sequence alignment (MSA), RNA dot blot, PMID 10464217
Operon PA3862 to PA3864
  - dauB (PA3862), NAD(P)H-dependent anabolic L-arginine dehydrogenase DauB: site TGACCGACGGCGGCACCTGCGTGTCGCAGAAACGAAA at NC_002516.2:4322672-4322708, Beta-gal reporter assay, EMSA, Site directed mutagenesis, Visual sequence inspection, PMID 19850617
  - dauA (PA3863), FAD-dependent catabolic D-arginine dehydrogenase DauA
  - dauR (PA3864), transcriptional regulator
- gdhB (PA3068), NAD-specific glutamate dehydrogenase: site TGCTCCCGGGGTGAACGAATATGTCGCAGCACGGTAAGTGTT at NC_002516.2:3441666-3441707, Beta-gal reporter assay, Multiple sequence alignment (MSA), Visual sequence inspection, PMID 11133942

Repressed targets (4):
Operon PA5036 to PA5035
  - gltB (PA5036), glutamate synthase subunit alpha: site TCGTCTTTCATTTTGGCGACATTGAATTTCATTTTCTCGCCG at NC_002516.2:5672266-5672307, Beta-gal reporter assay, DNAse footprinting, EMSA, Multiple sequence alignment (MSA), PMID 15175298; site CGGCGAGAAAATGAAATTCAATGTCGCCAAAATGAAAGACGA at NC_002516.2:5672266-5672307, Beta-gal reporter assay, DNA-array expression analysis, Multiple sequence alignment (MSA), PMID 15175299
  - gltD (PA5035), glutamate synthase subunit beta
- gdhA (PA4588), glutamate dehydrogenase: site GAAAGTTTCAGTTTTGCACCATAAAGATTCATCAATGCGTCA at NC_002516.2:5138836-5138877, Beta-gal reporter assay, DNAse footprinting, EMSA, Multiple sequence alignment (MSA), PMID 15175298; site TGACGCATTGATGAATCTTTATGGTGCAAAACTGAAACTTTC at NC_002516.2:5138836-5138877, Beta-gal reporter assay, DNA-array expression analysis, Multiple sequence alignment (MSA), PMID 15175299
- argG (PA3525), argininosuccinate synthase: site TGTCGCTTTTGCGTCTAAAGCTGTCGCCCCTCTGTAATTTCC at NC_002516.2:3945935-3945976, Beta-gal reporter assay, DNA-array expression analysis, EMSA, Multiple sequence alignment (MSA), PMID 15175299

Targets with no stated sign (2):
- carA (PA4758), carbamoyl phosphate synthase small subunit: site CGTCTTATTGGTGGACCGGAATGTCGCGATTCTGTAAACTAC at NC_002516.2:5345029-5345070, DNAse footprinting, EMSA, Multiple sequence alignment (MSA), PMID 9286981
- argF (PA3537), ornithine carbamoyltransferase: site AGGCGCGATCTTATAAGGAAATGTCGCGGAAACACAAGGAGG at NC_002516.2:3958883-3958924, DNAse footprinting, EMSA, Multiple sequence alignment (MSA), PMID 9286981
